MNXR153907: 3-Amino-Isobutyrate Transport, Proton Symport

Reaction: PMF (MNXM01) [side 1] + (S)-3-amino-2-methylpropanoate (MNXM732376) [side 1] = PMF (MNXM01) [side 2] + (S)-3-amino-2-methylpropanoate (MNXM732376) [side 2]
Mass and charge balanced. Transport between compartments.
Compounds:
- PMF (MNXM01; mnx:PMF), H, charge 1, SMILES [H+]
- (S)-3-amino-2-methylpropanoate (MNXM732376; chebi:58655), C4H9NO2, charge 0, SMILES C[C@@H](C[NH3+])C(=O)[O-]

The same reaction in each source database:
- BiGG 3AIBt1 (3-Amino-Isobutyrate Transport, Proton Symport): H+ [cytosol] + L-3-Amino-isobutanoate [cytosol] = H+ [extracellular] + L-3-Amino-isobutanoate [extracellular]
- VMH 3AIBt1: h [extracellular] + (S)-3-aminoisobutyric acid [extracellular] => h [cytosol] + (S)-3-aminoisobutyric acid [cytosol]
